Caption: Using CRISPR-Cas gene editing technology to improve starch quality. The starch biosynthetic pathway is shown (left panel). In wild type potato (right upper panel), the StFtsZ1 gene is involved in starch granule size; the StSS5 and StSS6 genes are involved in starch granule formation; the StGWD1 gene catalyzes the phosphorylation of the glucose chain of starch; the StGBSS and StGBSSI genes are responsible for amylose content; the StSBE1, StSBE2, and StSBE3 genes regulate amylose content. In CRISPR-Cas edited plants (right lower panel), knockout of target genes included the following: ΔStFtsZ1 gene altered starch granule size; ΔStSS5 and ΔStSS6 genes increased formation of multiple starch granules; ΔStGWD1 reduced phosphorylation; ΔStGBSS and ΔStGBSSI decreased amylose content; and ΔStSBE1, ΔStSBE2, and ΔStSBE3 genes increased amylopectin content
Paper: CRISPR-Cas Gene Editing Technology in Potato. Zagipa Sapakhova, et al. Int J Mol Sci. 2025 Aug;26(15). PMC12347620, F5
Pathway figure: Using CRISPR-Cas gene editing technology to improve starch quality
